Pathway figure: Hypothalamic-pituitary-adrenal axis signaling
Paper: Hypothalamus-Pituitary-Adrenal Dysfunction in Cholestatic Liver Disease. Anca D. Petrescu, et al. Front Endocrinol (Lausanne). 2018;9:660. PMC6240761, F1
Candidate Homo sapiens genes, from OCR of the figure and alias matching: CRH, GHR, EGFR, IGF1, GC, TNF, CCL2, CCR2
Candidate Mus musculus genes, from OCR of the figure and alias matching: Crh, Ghr, Egfr, Gc, Tnf, Ccl2, Ccr2

Caption: The hypothalamic-pituitary-adrenal (HPA) axis signaling and regulation of hepatic functions. (A) Neuroendocrine signaling pathway of HPA axis. Stimuli of central nervous system (CNS) result in activation of HPA axis signaling, starting with the hypothalamus' increased secretion of corticotropic releasing hormone (CRH). CRH activates the anterior pituitary gland to secrete adrenocorticotropic hormone (ACTH) which in turn stimulates the adrenal glands to produce glucocorticoids (GC) and androgens (DHEAS). The adrenal steroids reach vital organs such as the liver where they bind specific receptors with transcriptional functions. GC bind to glucocorticoid receptors (GR) which are highly expressed in liver, and modulate the expression of many genes involved in energy production and homeostasis, growth and inflammation. The liver is mainly regulated by HPA axis, but there are interactions of HPA axis with other hypothalamus-dependent signaling pathways. While GC stimulate downstream pathways, they also trigger a negative feedback loop, inhibiting CRH and ACTH production in hypothalamus and pituitary, respectively. (B) HPA axis regulation of liver functions in response to CNS stimuli. The liver controls the rate of energy fuel distribution to the body depending on HPA axis signaling. In periods of rest and relaxation the activity of HPA axis is low so that the liver stores glucose into glycogen and has a reduced rate of lipolysis directing the lipids for storage in the adipose. In contrast, in times of intense activities of the body when large amounts of energy are needed, the HPA axis is stimulated and results in signaling the liver to produce glucose and put it in blood circulation, to oxidize lipids and to enhance the rate of ATP production in the whole body.
